2-Hydroxyglutarate in Acute Myeloid Leukemia: A Journey from Pathogenesis to Therapies
2-Hydroxyglutarate in Acute Myeloid Leukemia: A Journey from Pathogenesis to Therapies. Vittoria Raimondi, et al. Biomedicines. 2022 Jun;10(6):1359. PMC9220225, F2

Main molecular effects of 2-HG in AML cells. The reduction of α-KG to 2-HG by mutated IDH enzymes leads to profound alterations in the biology of AML cells. The inhibition of α-KG-dependent dioxygenases–such as TET2 []—alters the chromatin architecture, thus rewiring gene expression and inducing differentiation blockade. Moreover, 2-HG leads to metabolic deregulation through the activation of the mTOR pathway and the inhibition of the HIF pathway. The increase in ROS levels resulting from NADPH consumption and altered mitochondrial respiration contributes to the blockade of differentiation and the aggressiveness of AML blasts.

Automatic matches of the figure's words to Homo sapiens gene names (unchecked): DEPTOR, KDM4A, VHL
Automatic matches of the figure's words to Mus musculus gene names (unchecked): Deptor, Kdm4a, Vhl, Hif1a
